Caption: EV71-induced changes in metabolism of epithelial cells. Vero cells were infected and extracted for metabolomic analysis as described in . The features of interest were extracted, and the validated metabolites of interest were mapped onto biochemical pathways. The levels of metabolites are expressed relative to those of mock-infected cells. The arrow indicates the metabolic pathway, and the dashed one indicates the transport of biomolecules. Data are mean ± SD (n = 9). * p < 0.05, ** p < 0.01, *** p < 0.005, significant difference from mock-infected cells.
Paper: Metabolic Reprogramming of Host Cells in Response to Enteroviral Infection. Mei-Ling Cheng, et al. Cells. 2020 Feb;9(2):473. PMC7072837, Figure 3
Pathway figure: EV71-induced changes in metabolism of epithelial cells
